Target: PLEKHA2
Organism: Homo sapiens
Identifier: Q9HB19
Protein name: Pleckstrin homology domain-containing family A member 2

Regulation collected from pathway and interaction resources:
- AR (Androgen receptor) regulates transcription of PLEKHA2 [HTRIdb; PMID 20610535]
- EPAS1 (Endothelial PAS domain-containing protein 1) regulates transcription of PLEKHA2 [PAZAR; PMID 20061373]
- NR1I2 (Nuclear receptor subfamily 1 group I member 2) induces transcription of PLEKHA2 [HTRI, HTRIdb, DoRothEA confidence D; PMID 19129222]
- Binding partners, no direction known: MPDZ [DOMINO, HINT, Lit-BM-17, SPIKE; PMID 14516276, 11802782, 33961781]; PTPN13 [DOMINO, SPIKE; PMID 14516276]

Intercellular roles and location: intracellular, plasma membrane
NetPath pathways: B cell receptor (BCR)